Type: protein
Organism: Homo sapiens

Curated causal relations that act on it:
- SMO (Protein smoothened) up-regulates [this protein] by binding.
  Evidence (PMID 17089004; Homo sapiens): Smo then activates [this protein] serine/threonine kinase to stabilize gli family members and to phosphorylate sufu for nuclear accumulation of gli.  sufu binds to the kinesin cos2 to transduce the hh signal downstream of smo
- MPG (DNA-3-methyladenine glycosylase) destabilizes [this protein] by polyubiquitination.
  Evidence (PMID 25278022; in vitro): Here, we show that MID1 catalyzes the ubiquitination and proteasomal cleavage of the GLI3 regulator Fu.

Regulated entity: STK36
Identifier: Q9NRP7
Protein name: Serine/threonine-protein kinase 36